gstp1 (ZFIN:ZDB-GENE-020806-4)
Organism: Danio rerio
Type: Gene Ontology causal activity model

Annotated activities:
- gstp1.2 has glutathione transferase activity [PMID 25461745]
- gstp1.2 acts causally upstream of or within cellular response to xenobiotic stimulus [PMID 18618001]